# MFS transporter, PP family, D-arabinitol transporter
KEGG ortholog K28818
Symbol: dalT

## Functional classification
  KEGG Orthology (KO) > Brite Hierarchies > Protein families: signaling and cellular processes > Transporters
  Transporters > Major facilitator superfamily (MFS) > Organic acid transporters > Polyol porter (PP) family

## Cross-references
  COG: COG2814
  TC: 2.A.1.18.1

## References
  Heuel H et al. Substrate recognition domains as revealed by active hybrids between the D-arabinitol and ribitol transporters from Klebsiella pneumoniae. J Bacteriol 179:6014-9 (1997) PMID:9324246
